Possible Homo sapiens genes, matched automatically to the figure's text: MGAT5, EGFR, EGF

Caption: High levels of intracellular fructose 6-P fuel the hexosamine pathway by generating substrates (UDP-GlcNAc) for MGAT5. The products (β1,6 branched N-glycans) interact with galectins, which promote stabilization growth factor receptors on the cell surface. The stimulation of high-N-glycan or low-N-glycan receptors triggers opposite signaling that promotes G1/S progression or G1 arrest, respectively. This schematic representation is adapted from [].
Paper: The role of N-glycans in colorectal cancer progression: potential biomarkers and therapeutic applications. Julio Cesar Madureira de Freitas Junior, et al. Oncotarget. 2016 Apr 12;7(15):19395-19413. PMC4991391, F4
Pathway figure: N-glycans in colorectal cancer progression: potential biomarkers and therapeutic applications
